CABP1 (calcium binding protein 1)
Signalling relations curated in SPIKE. Organism: Homo sapiens.

- Interacts with: CACNA1C (Y2H) [PMID 17145710]